Main NFKB-activating pathways
NF-κB, stem cells and breast cancer: the links get stronger. Kateryna Shostak, et al. Breast Cancer Res. 2011;13(4):214-214. PMC3236328, F1

The main NF-κB-activating pathways. On the left is the TNFα-dependent signalling pathway. The binding of TNFα to the TNF receptor TNFR1 triggers the sequential recruitment of the adaptors TRADD (TNFR1-associated death domain protein), RIP and TRAF2 (TNF receptor-associated factor 2) to the membrane. Then, TRAF2 mediates the recruitment of the IκB kinase (IKK) complex, composed of IKKα, IKKβ and NEMO (NF-kappa-B essential modulator), to the TNFR1 signalling complex. The scaffold proteins TAB2 and TAB3 subsequently bind to Lys63-polyubiquitylated substrates, such as receptor-interacting protein (RIP)1, resulting in TAK1 and then IKKβ activation. NEMO actually exerts its essential role in NF-κB activation by integrating upstream IKK-activating signals. Importantly, the linear ubiquitin (Ub) chain assembly complex (LUBAC), composed of two proteins, namely HOIL-1L (hemeoxidized IRP2 ubiquitin ligase-1) and HOIP (HOIL-1L interacting protein), binds NEMO in a TNFα-dependent manner, and generates and conjugates linear chains of ubiquitin on the scaffold protein of the IKK complex []. The ubiquitin-binding motif of NEMO, referred to as the UBAN motif, is required to sense linear chains of ubiquitin. Activation of IKKβ leads to IκBα phosphorylation on specific residues, polyubiquitylation through binding of ubiquitin proteins and its degradation through the proteasome pathway. Then, the heretodimer p50-p65 binds to specific κB sites and activates a variety of NF-κB target genes coding for pro-inflammatory cytokines (IL-6) and chemokines. On the right is the alternative NF-κB-activating pathway. Binding of CD154 triggers the classical NEMO-dependent pathway (not illustrated) and the NEMO-independent cascade. This pathway relies on the recruitment of the heterodimer TRAF2-TRAF3 to the CD40 receptor. TRAF3 is required to connect the E3 ligases c-IAP1/2 (cellular inhibitor of apoptosis 1/2) to the kinase NIK (NF-κB-inducing kinase). NIK is activated by phosphorylation and is also subjected to a c-IAP1/2-dependent degradative polyubiquitination. IKKα homodimers are activated by NIK and phosphorylate the inhibitory molecule p100, the partial processing of which generates the NF-κB protein p52. This latter transcription factor moves into the nucleus as a heterodimer with RelB to regulate the expression of genes involved in lymphoid organogenesis or coding for chemokines (BLC (B lymphocyte chemokine)) or cytokines (BAFF (B-cell activating factor)).

Candidate Homo sapiens genes, from OCR of the figure and alias matching: TNF, CD40, TAB3, TAB2, RELB, TRAF2, TRAF3
